probable transcriptional regulator (PA0906)

Organism: Pseudomonas aeruginosa PAO1
Location: Cytoplasmic
General function: cellular response to DNA damage stimulus, negative regulation of transcription, DNA-templated, autolysis
Specific function: sequence-specific DNA binding, DNA binding